NPAS3 (Homo sapiens): relations recorded in Comparative Toxicogenomics Database
Gene-to-gene relations here were derived automatically, often by joining two papers through a shared chemical. They need not mean that one gene acts on the other.

NPAS3 has its expression controlled by NOG [PMID 27188386].
NPAS3 has its state changed by AQP7 [PMID 11972053, 32406909]; AQP9 [PMID 11972053, 19341753, 32406909]; AS3MT [PMID 28537708, 32406909]; CTSL [PMID 23968587, 32406909]; GSTO1 [PMID 16930657, 32406909]; PNP [PMID 12928150, 19248796, 32406909]; SLCO1B1 [PMID 16479312, 32406909].
NPAS3 is affected by 17beta-estradiol [PMID 19167446, 19619570]; 2,3,7,8-tetrachlorodibenzodioxine [PMID 19619570]; CGP 52608 [PMID 28238834]; Enterolactone [PMID 19167446]; FR900359 [PMID 37730182]; Lasiocarpine [PMID 32234424]; Nicotine [PMID 23825647]; O-methyleugenol [PMID 32234424]; Resveratrol [PMID 19167446, 23557933]; Silver [PMID 26551752, 27131904]; aflatoxin B1 [PMID 27153756, 32234424]; arsenite(3-) [PMID 32406909]; benzo[a]pyrene [PMID 20713471, 27901495, 30157460, 32234424]; bis(2-ethylhexyl) phthalate [PMID 31163220]; bisphenol A [PMID 31601247]; coumestrol [PMID 19167446]; dorsomorphin [PMID 27188386]; formaldehyde [PMID 27905399]; fulvestrant [PMID 31601247]; genistein [PMID 26865667]; hydralazine [PMID 17183730]; methylmercury chloride [PMID 23179753]; phenylmercury acetate [PMID 26272509, 27188386]; rofecoxib [PMID 17070997]; valproic acid [PMID 17183730, 23179753, 24383497, 26272509, 27188386, 28001369 and 1 more].
NPAS3 is in a complex with G3BP1; RORA.